MNXR119356: reaction in the MetaNetX namespace

Reaction: ent-2alpha-hydroxyisokaurene (MNXM5737) = oryzalide A (MNXM727862)
Not balanced or not checked.

The same reaction in each source database:
- MetaCyc RXN-15428: ent-isokauren-2alpha-ol => oryzalide A
- ModelSEED rxn47050: ent-2alpha-Hydroxyisokaurene = oryzalide A
